Pathway figure: ASaiM-MT workflow: The workflow is divided into 4 parts
Paper: ASaiM-MT: a validated and optimized ASaiM workflow for metatranscriptomics analysis within Galaxy framework. Subina Mehta, et al. F1000Res. 2021;10:103. PMC8383124, F1

Caption: (i) Preprocessing: Process raw metatranscriptomics data to perform further analysis. (ii) Taxonomy Quantitation: Assignment of taxonomy along with abundance values and visualization. (iii) Functional Quantitation: metabolic assignment of identified functions and gene and pathway abundance annotation. (iv) Taxonomy-Function Quantitation: combine taxonomy and functional quantitation values into relative abundance values at different levels such as e.g., the abundance of a pathway between phyla.
